iLJ478: Mannan Metabolism
Organism: Thermotoga maritima MSB8
13 reactions and 6 genes.

1. Hydrolysis of glucomannan
   Glucomannan (n=4 repeat units, glc beta-1,4 man) + 3 H2O -> D-Glucose + 3 D-Mannose  (cytosol)
   Genes: TM1751 and TM1752 and TM1624

2. Hydrolysis of glucomannan
   Glucomannan (n=6 repeat units, glc beta-1,4 man) + 5 H2O -> 2 D-Glucose + 4 D-Mannose  (cytosol)
   Genes: TM1751 and TM1752 and TM1624

3. Hydrolysis of galactomannan
   Galactomannan(n=4 repeat units mannose, alpha-1,4 man) + 3 H2O -> D-Galactose + 3 D-Mannose  (cytosol)
   Genes: TM1751 and TM1752 and TM1192 and TM1624

4. Hydrolysis of galactomannan
   Galactomannan(n=6 repeat units mannose, alpha-1,4 man) + 5 H2O -> 2 D-Galactose + 4 D-Mannose  (cytosol)
   Genes: TM1751 and TM1752 and TM1192 and TM1624

5. Hydrolysis of galactomannan (extracellular)
   Galactomannan (n=600 repeat units mannose, alpha-1,4 man) + 99 H2O -> 100 Galactomannan(n=6 repeat units mannose, alpha-1,4 man)  (extracellular space)
   Genes: TM1227

6. Hydrolysis of galactomannan (extracellular)
   Galactomannan (n=600 repeat units mannose, alpha-1,4 man) + 124 H2O -> 75 Galactomannan(n=4 repeat units mannose, alpha-1,4 man) + 50 Galactomannan(n=6 repeat units mannose, alpha-1,4 man)  (extracellular space)
   Genes: TM1227

7. Hydrolysis of galactomannan (extracellular)
   Galactomannan (n=600 repeat units mannose, alpha-1,4 man) + 149 H2O -> 150 Galactomannan(n=4 repeat units mannose, alpha-1,4 man)  (extracellular space)
   Genes: TM1227

8. Mannase
   H2O + Mannotetraose -> D-Mannose + Mannotriose (beta-1,4)  (cytosol)
   Genes: TM1624

9. Mannase
   H2O + Mannotriose (beta-1,4) -> D-Mannose + Mannobiose (beta-1,4)  (cytosol)
   Genes: TM1624

10. Mannase
   H2O + Mannobiose (beta-1,4) -> 2 D-Mannose  (cytosol)
   Genes: TM1624

11. Hydrolysis of glucomannan (extracellular)
   Glucomannan (n=600 repeat units, glc beta-1,4 man) + 149 H2O -> 150 Glucomannan (n=4 repeat units, glc beta-1,4 man)  (extracellular space)
   Genes: TM0305 and TM1227

12. Hydrolysis of glucomannan (extracellular)
   Glucomannan (n=600 repeat units, glc beta-1,4 man) + 99 H2O -> 100 Glucomannan (n=6 repeat units, glc beta-1,4 man)  (extracellular space)
   Genes: TM0305 and TM1227

13. Hydrolysis of glucomannan (extracellular)
   Glucomannan (n=600 repeat units, glc beta-1,4 man) + 124 H2O -> 75 Glucomannan (n=4 repeat units, glc beta-1,4 man) + 50 Glucomannan (n=6 repeat units, glc beta-1,4 man)  (extracellular space)
   Genes: TM0305 and TM1227

Genes: TM1751, TM1752, TM1624, TM1192, TM1227, TM0305